EC 2.8.2.8: [heparan sulfate]-glucosamine N-sulfotransferase (BRENDA) (part 1 of 3)
MetaCyc pathways: heparan sulfate biosynthesis; mycobacterial sulfolipid biosynthesis

Protein:
- Oryctolagus cuniculus, Rattus norvegicus, Mus musculus, Homo sapiens, Toxoplasma gondii, Bos taurus [Hiroshi 1985, Hashimoto 1992, Brandan 1988, Orellana 1994, Jansson 1975, Kusche-Gullberg 1998, Duncan 2006, Grobe 2005, Williams 2005, Yabe 2005, Bishop 2005, Nakayama 2004, Jiang 2011, Sheng 2011, Holley 2011, Gesteira 2011, Bush 2012, Gesteira 2018]
- C57BL/6 mice, gene Ndst1; Mus musculus [Pan 2006]
- C57BL/6 mice, isozymes NDST-1-4; Mus musculus [Duelli 2009]
- Furth mouse; Mus musculus [Eisenman 1967]
- a single protein possesses both N-deacetylase and N-sulfotransferase activity; Rattus norvegicus [Wei 1993, Mandon 1994]
- bifunctional enzyme possessing glucosaminyl N-deacetylase and N-sulfotransferase activity; Mus musculus [Cheung 1996]
- bifunctional enzyme possessing heparan sulfate N-deacetylase and N-sulfotransferase activity; Homo sapiens [Sueyoshi 1998]
- bifunctional enzyme possessing heparan sulfate N-deacetylase and N-sulfotransferase activity; crystal structure of sulfotransferase domain, Protein Data Bank: 1NST; enzyme form HSNST1; Homo sapiens [Kakuta 1999]
- calf; Bos taurus [Göhler 1984]
- gene Ndst1; Mus musculus [Pallerla 2007]
- hen; Gallus gallus [Suzuki 1961, Johnson 1973]
- isozymes NDST1 and NDST2; Homo sapiens [Deligny 2010]
- isozymes NDST1-4; vertebrata [Grobe 2002]
- mice with mixed genetic backgrounds 129/SvJ/Sv and C57BL/6, genes NDST1 and NDST2; Mus musculus [Ledin 2006]
- ox; Bos taurus [Foley 1971]
- possesses only 1 isozyme; Caenorhabditis elegans, Drosophila melanogaster [Grobe 2002]
- wild-type and mutant pgsE-606; enzyme form NDST1 and NDST2, but not NDST3; Cricetulus griseus [Aikawa 1999]
- NDST1 (P52848); Homo sapiens [Dou 2015]
- NDST1 (P52848), NDST2 (P52849); Homo sapiens [Kero 2018, Ushakov 2017]
- NDST1 (P52848), NDST4 (Q9H3R1); Homo sapiens [Li 2018]
- Ndst1 (Q02353); Rattus norvegicus [Newman 2007]
- Ndst1 (Q3UHN9); Mus musculus, Mus musculus C57BL/6 [Chen 2018]
- Ndst1 (Q3UHN9) (bifunctional enzyme possessing heparan sulfate N-deacetylase and N-sulfotransferase activity); Mus musculus [Kusche-Gullberg 1998]
- NDST2 (O97583) (bifunctional enzyme possessing heparan sulfate N-deacetylase and N-sulfotransferase activity); Bos taurus [Toma 1998]
- Ndst2 (P52850); Mus musculus [Deligny 2016]
- Ndst2 (P52850), Ndst1 (Q3UHN9), Ndst3 (Q9EQH7), Ndst4 (Q9EQW8) (Ndst2 (P52850): isozyme NDST2; Ndst1 (Q3UHN9): isozyme NDST1; Ndst3 (Q9EQH7): isozyme NDST3; Ndst4 (Q9EQW8): isozyme NDST4); Mus musculus [Aikawa 2001]
- NDST3 (O95803) (enzyme form NDST3, bifunctional enzyme possessing heparan sulfate N-deacetylase and N-sulfotransferase activity); Homo sapiens [Aikawa 1999]
- NDST3 (O95803), NDST1 (P52848), NDST2 (P52849), NDST4 (Q9H3R1); Homo sapiens [Zhang 2016]
- NDST3 (O95803), NDST4 (Q9H3R1) (NDST4 (Q9H3R1): isozyme NDST4); Homo sapiens [Aikawa 2001, Grobe 2002]
- Ndst4 (Q9EQW8) (isozymes NDST1-4; Ndst4 (Q9EQW8): isozyme NDST4); Mus musculus [Grobe 2002]

Reaction and mechanism:
- 3'-phosphoadenylyl sulfate + [heparan sulfate]-glucosamine = adenosine 3',5'-bisphosphate + [heparan sulfate]-N-sulfoglucosamine (5'-phosphate binding and active site structure); Homo sapiens [Kakuta 1999]
- 3'-phosphoadenylyl sulfate + [heparan sulfate]-glucosamine = adenosine 3',5'-bisphosphate + [heparan sulfate]-N-sulfoglucosamine (comparison of catalytic mechanism aspects of the NDST isozymes, overview); Homo sapiens [Zhang 2016]
- 3'-phosphoadenylyl sulfate + [heparan sulfate]-glucosamine = adenosine 3',5'-bisphosphate + [heparan sulfate]-N-sulfoglucosamine (complex mechanism of GAG biosynthesis, mechanism of forward motion and hydrogen bond network analysis, overview); Homo sapiens [Gesteira 2018]
- 3'-phosphoadenylyl sulfate + [heparan sulfate]-glucosamine = adenosine 3',5'-bisphosphate + [heparan sulfate]-N-sulfoglucosamine (residues 558-882 provide the sulfotransferase domain of the bifunctional enzyme, with Lys614 as a catalytically important conserved residue); Homo sapiens [Sueyoshi 1998]

Natural substrates and products:
- NDST1 and NDST2 have no redundant activities but rather have complementary activities in making N-sulfated heparan sulfate motifs with cyclophilin B-binding properties. Synthesis of heparan sulfate with cyclophilin B-binding properties is determined by cell type-specific expression of sulfotransferases; Homo sapiens [Deligny 2010]
- heparan sulfate Ndst1 gene function variably regulates multiple signaling pathways during mouse development, disruption of heparan sulfate synthesis in vertebrate development causes malformations that are composites of those caused by mutations of multiple heparan sulfate binding growth factors and morphogens, overview, molecular mechanisms leading to frontonasal dysplasia, impaired spinal and cranial neural tube fusion, and skeletal abnormalities in Ndst1 mutant embryos, impaired fibroblast growth factor, Hedgehog, and Wnt function may contribute to some of these phenotypes, overview; Mus musculus [Pallerla 2007]
- key enzyme in hepatic heparan sulfate biosynthesis.Diabetes substantially suppresses hepatic N-deacetylase/N-sulfotransferase-1 mRNA, protein and enzymatic activity. Suppression of hepatic N-deacetylase/N-sulfotransferase-1 may contribute to diabetic dyslipidemia. Stimulation of N-deacetylase/N-sulfotransferase-1 activity by AngII inhibitors may provide cardiovascular protection; Rattus norvegicus [Williams 2005]
- 3'-phosphoadenylyl sulfate + (heparan sulfate)-glucosamine -> adenosine 3',5'-bisphosphate + (heparan sulfate)-N-sulfoglucosamine (NDST-1 plays a role in lung development and repair following injury due to its influence on the activity of fibroblast growth factor); Rattus norvegicus [Newman 2007]
- 3'-phosphoadenylyl sulfate + [heparan sulfate]-D-glucosamine -> adenosine 3',5'-bisphosphate + [heparan sulfate]-N-sulfo-D-glucosamine; Bos taurus, Rattus norvegicus, Mus musculus [Jiang 2011, Sheng 2011, Gesteira 2011]
- 3'-phosphoadenylyl sulfate + [heparan sulfate]-glucosamine -> adenosine 3',5'-bisphosphate + [heparan sulfate]-D-sulfoglucosamine; Mus musculus [Pallerla 2007]
- 3'-phosphoadenylyl sulfate + [heparan sulfate]-glucosamine -> adenosine 3',5'-bisphosphate + [heparan sulfate]-D-sulfoglucosamine (in livers of wild-type and NDST mutant mice, overview); Mus musculus [Ledin 2006]
- 3'-phosphoadenylyl sulfate + [heparan sulfate]-glucosamine -> adenosine 3',5'-bisphosphate + [heparan sulfate]-N-sulfoglucosamine; Rattus norvegicus, Homo sapiens, Mus musculus, Mus musculus C57BL/6 [Kusche-Gullberg 1998, Dou 2015, Deligny 2016, Li 2018, Zhang 2016, Gesteira 2018, Chen 2018]
- 3'-phosphoadenylyl sulfate + [heparan sulfate]-glucosamine -> adenosine 3',5'-bisphosphate + [heparan sulfate]-N-sulfoglucosamine (N-sulfated residues of heparan sulfate participate in the binding of this polymer to proteins as basic fibroblast growth factor); Rattus norvegicus [Wei 1993]
- 3'-phosphoadenylyl sulfate + [heparan sulfate]-glucosamine -> adenosine 3',5'-bisphosphate + [heparan sulfate]-N-sulfoglucosamine (NDST1 is able to partially sulfate exogenous substrate in the absence of NDST2 but not vice versa); Homo sapiens [Deligny 2010]
- 3'-phosphoadenylyl sulfate + [heparan sulfate]-glucosamine -> adenosine 3',5'-bisphosphate + [heparan sulfate]-N-sulfoglucosamine (bifunctional enzyme initiates heparin and heparan sulfate biosynthesis); Mus musculus, Bos taurus, Drosophila melanogaster, Caenorhabditis elegans [Cheung 1996, Toma 1998, Kusche-Gullberg 1998, Grobe 2002]
- 3'-phosphoadenylyl sulfate + [heparan sulfate]-glucosamine -> adenosine 3',5'-bisphosphate + [heparan sulfate]-N-sulfoglucosamine (cerebral hypoplasia and craniofacial defects are detected in mice lacking heparan sulfate Ndst1 gene function. Ndst1 is a crucial regulator of mammalian forebrain and facial development. Properly modified heparan sulfate is necessary for neuronal, glia and neural crest development); Mus musculus [Grobe 2005]
- 3'-phosphoadenylyl sulfate + [heparan sulfate]-glucosamine -> adenosine 3',5'-bisphosphate + [heparan sulfate]-N-sulfoglucosamine (enzyme is present in embryonic tracheal tissue, which does not synthesize heparin); Bos taurus [Toma 1998]
- 3'-phosphoadenylyl sulfate + [heparan sulfate]-glucosamine -> adenosine 3',5'-bisphosphate + [heparan sulfate]-N-sulfoglucosamine (isozyme regulation, developmental importance in different tissues); Mus musculus, vertebrata [Grobe 2002]
- 3'-phosphoadenylyl sulfate + [heparan sulfate]-glucosamine -> adenosine 3',5'-bisphosphate + [heparan sulfate]-N-sulfoglucosamine (may be involved in biosynthesis of heparin and not of heparan sulfate); Mus musculus [Orellana 1994]
- 3'-phosphoadenylyl sulfate + [heparan sulfate]-glucosamine -> adenosine 3',5'-bisphosphate + [heparan sulfate]-N-sulfoglucosamine (the sulfation of heparin is initiated by the NDST enzymes, which catalyze the N-deacetylation and subsequent N-sulfation of selected GlcNAc residues of the [GlcUA-GlcNAc] polymer); Mus musculus, Mus musculus C57BL/6 [Duelli 2009]
- 3'-phosphoadenylyl sulfate + [heparan sulfate]-glucosamine -> adenosine 3',5'-bisphosphate + [heparan sulfate]-N-sulfoglucosamine (the sulfation of the nitrogen of glucosamine in heparan sulfate is an obligatory step for subsequent epimerization of D-glucuronic to L-iduronic acid and of O-sulfation of the sugar chains); Rattus norvegicus [Brandan 1988]
- 3'-phosphoadenylylsulfate + N-desulfoheparin -> adenosine 3',5'-bisphosphate + ?; Mus musculus [Gesteira 2011]

Substrates and products:
- NDST-1 is a bifunctional enzyme that displays N-deacetylase and N-sulfotransferase activities to convert an N-acetylated glucosamine residue to an N-sulfoglucosamine residue; Homo sapiens [Dou 2015]
- chondroitin sulfate is no acceptor; Rattus norvegicus, Gallus gallus [Brandan 1988, Johnson 1973]
- deacetylase/sulfotransferase ratio of the bifunctional isozyme, sulfotranferase in decreasing order: NDST4, NDST1, NDST2, NDST3; Mus musculus [Aikawa 2001]
- heparin is no acceptor; Gallus gallus, Mus musculus [Johnson 1973, Eisenman 1967]
- hyaluronic acid is no acceptor; Gallus gallus [Johnson 1973]
- no acceptors: tyrosine-containing tripeptides, N-acetylated heparan sulfate, N-acetylated heparin, chondroitin; Rattus norvegicus [Brandan 1988]
- no activity with N-acetylated substrates; Homo sapiens [Sueyoshi 1998]
- p-nitrophenol is no acceptor; Mus musculus [Eisenman 1967]
- poor acceptors: N-desulfo-N-acetylheparan, heparin, N-desulfoheparin; Bos taurus [Göhler 1984]
- substrate binding structures, overview; Homo sapiens [Gesteira 2018]
- substrate specificity of recombinant NDST-1 (rNDST-1), full-length enzyme and individual N-deacetylase and N-sulfotransferase domains, with model oligosaccharides, detailed overview. Saccharides N-sulfated by NDST-1 are highly ordered, alternately containing N-S domains and N-Ac domains. Domain cooperation plays an essential role in NDST-1 production of HS with specific structures, and N-deacetylation is the limiting step. Recombinant NDST-1 clearly displayed bifunctional activity, it shows N-deacetylase and N-sulfotransferase activity, and the minimum-sized substrate for the bifunctional activity is a hexasaccharide; Homo sapiens [Li 2018]
- substrate specificity of recombinant NDST-4 (rNDST-4) with model oligosaccharides, detailed overview. Full-length rNDST-4 lacks obvious N-deacetylase activity, and displays only N-sulfotransferase activity. NDST-4 does not show directional N-sulfotransferase activity and the N-deacetylase domain is inactive. rNDST-4 modified heparosan only contained below 5% disaccharide units with the structure of GlcA-GlcNS. rNDST-4 displays low N-deacetylase activity toward polysaccharide. rNDST-4 is not active with a heptasaccharide substrate or smaller; Homo sapiens [Li 2018]
- the enzyme NDST removes the acetyl group from the GlcNAc residue and transfers a sulfate group to the primary amine forming a GlcNS substitute; Homo sapiens [Zhang 2016]
- the enzyme NDST removes the acetyl group from the GlcNAc residue and transfers a sulfate group to the primary amine forming a GlcNS substitute. Isozyme NDST3 has relatively higher N-deacetylase activity and lower sulfotransferase activity; Homo sapiens [Zhang 2016]
- the enzyme NDST removes the acetyl group from the GlcNAc residue and transfers a sulfate group to the primary amine forming a GlcNS substitute. Isozyme NDST4 has relatively higher sulfotransferase activity and lower N-deacetylase activity; Homo sapiens [Zhang 2016]
- the enzyme NDST removes the acetyl group from the GlcNAc residue and transfers a sulfate group to the primary amine forming a GlcNS substitute. The catalytic mechanism of NDST1 is responsible for determining the distribution of GlcNS residues in the heparan sulfate (HS) chains. NDST1 binds to its substrates in a random manner, but the processes catalyzed by this enzyme are nonrandom, leading to the formation of specific products in different regions of the chains. During this process, NDST1 can bind to any of the internal GlcNAc residues on the chain. Once the sulfation process has been initiated, NDST1 can then convert the GlcNAc residues to GlcNS residues in sequence from the nonreducing to the reducing end of the chain until it reaches a GlcNS residue located five units away from the reducing end. The establishment of this catalytic model for NDST1 provides direct proof that NDST1 plays a decisive role in the distribution of GlcNS residues; Homo sapiens [Zhang 2016]
- 3'-phosphoadenylyl sulfate + [heparan sulfate]-glucosamine -> adenosine 3',5'-bisphosphate + [heparan sulfate]-D-sulfoglucosamine (product: product structure analysis, overview); Mus musculus [Ledin 2006]
- 3'-phosphoadenylyl sulfate + [heparan sulfate]-glucosamine -> adenosine 3',5'-bisphosphate + [heparan sulfate]-N-sulfoglucosamine; Mus musculus, Homo sapiens, Cricetulus griseus, Drosophila melanogaster, Caenorhabditis elegans, vertebrata, Rattus norvegicus, Mus musculus C57BL/6 [Kusche-Gullberg 1998, Kakuta 1999, Aikawa 1999, Aikawa 2001, Grobe 2002, Newman 2007, Deligny 2010, Duelli 2009]
- 3'-phosphoadenylyl sulfate + [heparan sulfate]-glucosamine -> adenosine 3',5'-bisphosphate + [heparan sulfate]-N-sulfoglucosamine (expression of heparan sulfate sulfotransferase genes is spatiotemporally regulated in the developing brain, suggesting that the structure of heparan sulfate changes dynamically for the regulation of various biological processes. Posttranscriptional regulation also plays a critical role); Mus musculus [Yabe 2005]
- 3'-phosphoadenylyl sulfate + [heparan sulfate]-glucosamine -> adenosine 3',5'-bisphosphate + [heparan sulfate]-N-sulfoglucosamine (important role of the enzyme in heparan sulfate assembly in glomerula basement membrane and glomerular epithelial cells and in the pathogenesis of proteinuria in puromycin aminonucleoside nephrosis); Rattus norvegicus [Nakayama 2004]
- 3'-phosphoadenylyl sulfate + [heparan sulfate]-glucosamine -> adenosine 3',5'-bisphosphate + [heparan sulfate]-N-sulfoglucosamine (recombinant bifunctional enzyme overexpressed in human kidney cells shows 2.5fold increase in N-sulfation and 8fold increase of N-deacetylation of glucosaminyl residues of human heparan sulfate in vivo); Mus musculus [Cheung 1996]
- 3'-phosphoadenylyl sulfate + [heparan sulfate]-glucosamine -> adenosine 3',5'-bisphosphate + [heparan sulfate]-N-sulfoglucosamine (structural analysis of substrate and product); Mus musculus [Cheung 1996]
- 3'-phosphoadenylyl sulfate + [heparan sulfate]-glucosamine -> adenosine 3',5'-bisphosphate + [heparan sulfate]-N-sulfoglucosamine (substrate needs to be deacetylated); Mus musculus, Rattus norvegicus, Homo sapiens [Cheung 1996, Wei 1993, Brandan 1988, Orellana 1994, Sueyoshi 1998]
- 3'-phosphoadenylyl sulfate + [heparan sulfate]-glucosamine -> adenosine 3',5'-bisphosphate + [heparan sulfate]-N-sulfoglucosamine (the enzyme initiates the N-sulfation of heparan sulfate); Toxoplasma gondii [Bishop 2005]
- 3'-phosphoadenylyl sulfate + [heparan sulfate]-glucosamine <=> adenosine 3',5'-bisphosphate + [heparan sulfate]-N-sulfoglucosamine; Bos taurus [Toma 1998]
- 3'-phosphoadenylyl sulfate + GlcA-GlcNAc-GlcA-GlcNS-GlcA-pNP -> adenosine 3',5'-bisphosphate + ?; Homo sapiens [Li 2018]
- 3'-phosphoadenylyl sulfate + heparosan -> adenosine 3',5'-bisphosphate + heparosan sulfate; Mus musculus, Homo sapiens [Aikawa 2001]
- 3'-phosphoadenylyl sulfate + N-deacetylase K5-polysaccharide -> ?; Mus musculus, Bos taurus [Orellana 1994, Toma 1998]
- 3'-phosphoadenylyl sulfate + N-desulfated heparin -> adenosine 3',5'-bisphosphate + ?; Rattus norvegicus [Williams 2005]
- 3'-phosphoadenylylsulfate + chondroitin 4-sulfate -> ? (weak activity); Mus musculus [Eisenman 1967]
- 3'-phosphoadenylylsulfate + dermatan sulfate -> ?; Gallus gallus [Johnson 1973]
- 3'-phosphoadenylylsulfate + dermatan sulfate -> ? (weak activity); Mus musculus [Eisenman 1967]
- 3'-phosphoadenylylsulfate + heparan sulfate -> adenosine 3',5'-bisphosphate + N-sulfoheparan sulfate; Oryctolagus cuniculus, Rattus norvegicus, Mus musculus, Gallus gallus [Hiroshi 1985, Wei 1993, Mandon 1994, Brandan 1988, Orellana 1994, Johnson 1973, Eisenman 1967]
- 3'-phosphoadenylylsulfate + heparin -> adenosine 3',5'-bisphosphate + N-sulfoheparin; Mus musculus, Gallus gallus, Oryctolagus cuniculus, Bos taurus, Rattus norvegicus [Cheung 1996, Suzuki 1961, Hiroshi 1985, Göhler 1984, Brandan 1988, Toma 1998]
- 3'-phosphoadenylylsulfate + N,O-desulfated heparan sulfate -> adenosine 3',5'-bisphosphate + O-desulfated heparan sulfate; Oryctolagus cuniculus, Bos taurus [Hiroshi 1985, Göhler 1984]
- 3'-phosphoadenylylsulfate + N,O-desulfated heparan sulfate -> adenosine 3',5'-bisphosphate + O-desulfated heparan sulfate (no activity with); Homo sapiens [Sueyoshi 1998]
- 3'-phosphoadenylylsulfate + N,O-desulfoheparan sulfate tetrasaccharide -> ?; Bos taurus [Göhler 1984]
- 3'-phosphoadenylylsulfate + N,O-desulfoheparan sulfate tetrasaccharides with the nonreducing terminus occupied by glucuronic acid -> ? (not iduronic acid); Bos taurus [Göhler 1984]
- 3'-phosphoadenylylsulfate + N,O-desulfoheparan sulfate tetrasaccharides with the nonreducing terminus occupied by glucuronic acid -> ? (the enzyme transfers sulfate to the 2-amino groups and to the 6-hydroxy groups of glucosamine units of the acceptor substrate, the ratio of the N/O-sulfation ranges between 3:1 and 2:1); Bos taurus [Göhler 1984]
- 3'-phosphoadenylylsulfate + N-acetylated heparan sulfate -> ?; Mus musculus [Jansson 1975]
- 3'-phosphoadenylylsulfate + N-acetylated heparan sulfate -> ? (no activity with); Homo sapiens [Sueyoshi 1998]
- 3'-phosphoadenylylsulfate + N-deacetylated K5 polysaccharide -> adenosine 3',5'-bisphosphate + ?; Mus musculus [Holley 2011]
- 3'-phosphoadenylylsulfate + N-deacetylated K5-polysaccharide -> ?; Bos taurus [Toma 1998]
- 3'-phosphoadenylylsulfate + N-deacetylated K5-polysaccharide -> ? (from E. coli K5-derived capsular polysaccharide); Mus musculus [Orellana 1994]
- 3'-phosphoadenylylsulfate + N-desulfated heparan sulfate -> adenosine 3',5'-bisphosphate + heparan sulfate; Gallus gallus [Johnson 1973]
- 3'-phosphoadenylylsulfate + N-desulfated heparan sulfate -> adenosine 3',5'-bisphosphate + heparan sulfate (best substrate); Homo sapiens [Sueyoshi 1998]
- 3'-phosphoadenylylsulfate + N-desulfated heparan sulfate -> adenosine 3',5'-bisphosphate + heparan sulfate (chemically de-N-sulfated heparan sulfate is a better substrate than heparan sulfate); Bos taurus [Foley 1971]
- 3'-phosphoadenylylsulfate + N-desulfated heparin -> ?; Mus musculus, Homo sapiens [Eisenman 1967, Jansson 1975, Aikawa 2001]
- 3'-phosphoadenylylsulfate + N-desulfated heparin -> ? (best substrate); Rattus norvegicus [Brandan 1988]
- 3'-phosphoadenylylsulfate + N-desulfated heparin -> ? (much poorer substrate than N-desulfated heparan sulfate); Gallus gallus [Johnson 1973]
- 3'-phosphoadenylylsulfate + N-desulfoheparan sulfate -> adenosine 3',5'-bisphosphate + heparan sulfate; Bos taurus [Göhler 1984]
- 3'-phosphoadenylylsulfate + oligosaccharides derived from N-desulfoheparan sulfate -> ?; Bos taurus [Göhler 1984]

References:
[Cheung 1996] Cheung, W.F.; Eriksson, I.; Kusche-Gulberg, M.; Lindahl, U.; Kjellen, L. Expression of mouse mastocytoma glucosaminyl N-deacetylase/N-sulfotransferase in human kidney 293 cells results in increased N-sulfation of heparan sulfate (1996), Biochemistry, 35, 5250-5256.
[Suzuki 1961] Suzuki, S.; Trenn, R.H.; Strominger, J.L. Separation of specific mucopolysaccharide sulfotransferases (1961), Biochim. Biophys. Acta, 50, 169-170.
[Hiroshi 1985] Hiroshi, M.; Isemura, M.; Yosizawa, Z. Effects of female hormones on the activity of 3-phosphoadenylylsulphate: desulphated heparan sulphate sulphotransferase in the endometrium of rabbit uterus (1985), Int. J. Biochem., 17, 1077-1083.
[Göhler 1984] Göhler, D.; Niemann, R.; Buddecke, E. Purification and characterization of 3-phosphoadenylylsulfate: N-desulfoheparan sulfate sulfotransferase from arterial tissue (1984), Eur. J. Biochem., 138, 301-308.
[Wei 1993] Wei, Z.; Swiedler, S.J.; Ishihara, M.; Orellana, A.; Hirschberg, C.B. A single protein catalyzes both N-deacetylation and N-sulfation during the biosynthesis of heparan sulfate (1993), Proc. Natl. Acad. Sci. USA, 90, 3885-3888.
[Hashimoto 1992] Hashimoto, Y.; Orellana, A.; Gil, G.; Hirschberg, C.B. Molecular cloning and expression of rat liver N-heparan sulfate sulfotransferase (1992), J. Biol. Chem., 267, 15744-15750.
[Mandon 1994] Mandon, E.; Kempner, E.S.; Ishihara, M.; Hirschberg, C.B. A monomeric protein in the Golgi membrane catalyzes both N-deacetylation and N-sulfation of heparan sulfate (1994), J. Biol. Chem., 269, 11729-11733.
[Brandan 1988] Brandan, E.; Hirschberg, C.B. Purification of rat liver N-heparan-sulfate sulfotransferase (1988), J. Biol. Chem., 263, 2417-2422.
[Orellana 1994] Orellana, A.; Hirschberg, C.B.; Wei, Z.; Swiedler, S.J.; Ishihara, M. Molecular cloning and expression of a glycosaminoglycan N-acetylglucosaminyl N-deacetylase/N-sulfotransferase from a heparin-producing cell line (1994), J. Biol. Chem., 269, 2270-2276.
[Johnson 1973] Johnson, A.H.; Baker, J.R. The enzymatic sulphation of heparan sulphate by hens uterus (1973), Biochim. Biophys. Acta, 320, 341-351.
[Eisenman 1967] Eisenman, R.A.; Balasubramanian, A.S.; Marx, W. 3-Phosphoadenylylsulfate:N-desulfoheparin sulfotransferase associated with a postmicrosomal particulate mastocytoma fraction (1967), Arch. Biochem. Biophys., 119, 387-397.
[Jansson 1975] Jansson, L.; Höök, M.; Wasteson, A.; Lindahl, U. Biosynthesis of heparin. Solubilization and partial characterization of N- and O-sulphotransferases (1975), Biochem. J., 149, 49-55.
[Foley 1971] Foley, T.; Baker, J.R. A heparan sulphate sulphotransferase from ox lung (1971), Biochem. J., 124, 25P-26P.
[Sueyoshi 1998] Sueyoshi, T.; Kakuta, Y.; Pedersen, L.C.; Wall, F.E.; Pedersen, L.G.; Negishi, M. A role of Lys614 in the sulfotransferase activity of human heparan sulfate N-deacetylase/N-sulfotransferase (1998), FEBS Lett., 433, 211-214.
[Toma 1998] Toma, L.; Berninsone, P.; Hirschberg, C.B. The putative heparin-specific N-acetylglucosaminyl N-Deacetylase/N-sulfotransferase also occurs in non-heparin-producing cells (1998), J. Biol. Chem., 273, 22458-22465.
[Kusche-Gullberg 1998] Kusche-Gullberg, M.; Eriksson, I.; Pikas, D.S.; Kjellen, L. Identification and expression in mouse of two heparan sulfate glucosaminyl N-deacetylase/N-sulfotransferase genes (1998), J. Biol. Chem., 273, 11902-11907.
[Kakuta 1999] Kakuta, Y.; Sueyoshi, T.; Negishi, M.; Pedersen, L.C. Crystal structure of the sulfotransferase domain of human heparan sulfate N-deacetylase/N-sulfotransferase 1 (1999), J. Biol. Chem., 274, 10673-10676.
[Aikawa 1999] Aikawa, J.; Esko, J.D. Molecular cloning and expression of a third member of the heparan sulfate/heparin GlcNAc N-deacetylase/N-sulfotransferase family (1999), J. Biol. Chem., 274, 2690-2695.
[Aikawa 2001] Aikawa, J.; Grobe, K.; Tsujimoto, M.; Esko, J.D. Multiple isozymes of heparan sulfate/heparin GlcNAc N-deacetylase/GlcN N-sulfotransferase. Structure and activity of the fourth member, NDST4 (2001), J. Biol. Chem., 276, 5876-5882.
[Grobe 2002] Grobe, K.; Ledin, J.; Ringvall, M.; Holmborn, K.; Forsberg, E.; Esko, J.D.; Kjellen, L. Heparan sulfate and development: differential roles of the N-acetylglucosamine N-deacetylase/N-sulfotransferase isozymes (2002), Biochim. Biophys. Acta, 1573, 209-215.
[Duncan 2006] Duncan, M.B.; Liu, M.; Fox, C.; Liu, J. Characterization of the N-deacetylase domain from the heparan sulfate N-deacetylase/N-sulfotransferase 2 (2006), Biochem. Biophys. Res. Commun., 339, 1232-1237.
[Grobe 2005] Grobe, K.; Inatani, M.; Pallerla, S.R.; Castagnola, J.; Yamaguchi, Y.; Esko, J.D. Cerebral hypoplasia and craniofacial defects in mice lacking heparan sulfate Ndst1 gene function (2005), Development, 132, 3777-3786.
[Williams 2005] Williams, K.J.; Liu, M.L.; Zhu, Y.; Xu, X.; Davidson, W.R.; McCue, P.; Sharma, K. Loss of heparan N-sulfotransferase in diabetic liver: role of angiotensin II (2005), Diabetes, 54, 1116-1122.
[Yabe 2005] Yabe, T.; Hata, T.; He, J.; Maeda, N. Developmental and regional expression of heparan sulfate sulfotransferase genes in the mouse brain (2005), Glycobiology, 15, 982-993.
[Bishop 2005] Bishop, J.R.; Crawford, B.E.; Esko, J.D. Cell surface heparan sulfate promotes replication of Toxoplasma gondii (2005), Infect. Immun., 73, 5395-5401.
[Nakayama 2004] Nakayama, K.; Natori, Y.; Sato, T.; Kimura, T.; Sugiura, A.; Sato, H.; Saito, T.; Ito, S. Altered expression of NDST-1 messenger RNA in puromycin aminonucleoside nephrosis (2004), J. Lab. Clin. Med., 143, 106-114.
[Pallerla 2007] Pallerla, S.R.; Pan, Y.; Zhang, X.; Esko, J.D.; Grobe, K. Heparan sulfate Ndst1 gene function variably regulates multiple signaling pathways during mouse development (2007), Dev. Dyn., 236, 556-563.
[Pan 2006] Pan, Y.; Woodbury, A.; Esko, J.D.; Grobe, K.; Zhang, X. Heparan sulfate biosynthetic gene Ndst1 is required for FGF signaling in early lens development (2006), Development, 133, 4933-4944.
[Ledin 2006] Ledin, J.; Ringvall, M.; Thuveson, M.; Eriksson, I.; Wilen, M.; Kusche-Gullberg, M.; Forsberg, E.; Kjellen, L. Enzymatically active N-deacetylase/N-sulfotransferase-2 is present in liver but does not contribute to heparan sulfate N-sulfation (2006), J. Biol. Chem., 281, 35727-35734.
[Newman 2007] Newman, D.R.; Walsh, E.; Apparao, K.B.; Sannes, P.L. Fibroblast growth factor-binding protein and N-deacetylase/N-sulfotransferase-1 expression in type II cells is modulated by heparin and extracellular matrix (2007), Am. J. Physiol. Lung Cell Mol. Physiol., 293, 1314-1320.
[Deligny 2010] Deligny, A.; Denys, A.; Marcant, A.; Melchior, A.; Mazurier, J.; van Kuppevelt, T.H.; Allain, F. Synthesis of heparan sulfate with cyclophilin B-binding properties is determined by cell type-specific expression of sulfotransferases (2010), J. Biol. Chem., 285, 1701-1715.
[Duelli 2009] Duelli, A.; Roennberg, E.; Waern, I.; Ringvall, M.; Kolset, S.O.; Pejler, G. Mast cell differentiation and activation is closely linked to expression of genes coding for the serglycin proteoglycan core protein and a distinct set of chondroitin sulfate and heparin sulfotransferases (2009), J. Immunol., 183, 7073-7083.
[Jiang 2011] Jiang, Z.; Michal, J.J.; Wu, X.L.; Pan, Z.; MacNeil, M.D. The heparan and heparin metabolism pathway is involved in regulation of fatty acid composition (2011), Int. J. Biol. Sci., 7, 659-663.
[Sheng 2011] Sheng, J.; Liu, R.; Xu, Y.; Liu, J. The dominating role of N-deacetylase/N-sulfotransferase 1 in forming domain structures in heparan sulfate (2011), J. Biol. Chem., 286, 19768-19776.
[Holley 2011] Holley, R.J.; Deligny, A.; Wei, W.; Watson, H.A.; Ninonuevo, M.R.; Dagaelv, A.; Leary, J.A.; Bigger, B.W.; Kjellen, L.; Merry, C.L. Mucopolysaccharidosis type I, unique structure of accumulated heparan sulfate and increased N-sulfotransferase activity in mice lacking alpha-L-iduronidase (2011), J. Biol. Chem., 286, 37515-37524.
[Gesteira 2011] Gesteira, T.F.; Coulson-Thomas, V.J.; Taunay-Rodrigues, A.; Oliveira, V.; Thacker, B.E.; Juliano, M.A.; Pasqualini, R.; Arap, W.; Tersariol, I.L.; Nader, H.B.; Esko, J.D.; Pinhal, M.A. Inhibitory peptides of the sulfotransferase domain of the heparan sulfate enzyme, N-deacetylase-N-sulfotransferase-1 (2011), J. Biol. Chem., 286, 5338-5346.
[Bush 2012] Bush, K.T.; Crawford, B.E.; Garner, O.B.; Nigam, K.B.; Esko, J.D.; Nigam, S.K. N-sulfation of heparan sulfate regulates early branching events in the developing mammary gland (2012), J. Biol. Chem., 287, 42064-42070.
[Dou 2015] Dou, W.; Xu, Y.; Pagadala, V.; Pedersen, L.C.; Liu, J. Role of deacetylase activity of N-deacetylase/n-sulfotransferase 1 in forming n-sulfated domain in heparan sulfate (2015), J. Biol. Chem., 290, 20427-20437.
[Deligny 2016] Deligny, A.; Dierker, T.; Dagaelv, A.; Lundequist, A.; Eriksson, I.; Nairn, A.V.; Moremen, K.W.; Merry, C.L.; Kjellen, L. NDST2 (N-deacetylase/N-sulfotransferase-2) enzyme regulates heparan sulfate chain length (2016), J. Biol. Chem., 291, 18600-18607.
[Kero 2018] Kero, D.; Bilandzija, T.; Arapovic, L.; Vukojevic, K.; Saraga-Babic, M. Syndecans and enzymes involved in heparan sulfate biosynthesis and degradation are differentially expressed during human dontogenesis (2018), Front. Physiol., 9, 732 .
[Ushakov 2017] Ushakov, V.; Tsidulko, A.; De La Bourdonnaye, G.; Kazanskaya, G.; Volkov, A.; Kiselev, R.; Kobozev, V.; Kostromskaya, D.; Gaytan, A.; Krivoshapkin, A.; Aidagulova, S.; Grigorieva, E. Heparan sulfate biosynthetic system is inhibited in human glioma due to EXT1/2 and HS6ST1/2 down-regulation (2017), Int. J. Mol. Sci., 18, 2301 .
[Li 2018] Li, Y.J.; Yin, F.X.; Zhang, X.K.; Yu, J.; Zheng, S.; Song, X.L.; Wang, F.S.; Sheng, J.Z. Characterization of heparan sulfate N-deacetylase/N-sulfotransferase isoform 4 using synthetic oligosaccharide substrates (2018), Biochim. Biophys. Acta, 1862, 547-556 .
[Zhang 2016] Zhang, X.; Wang, F.; Sheng, J. ''Coding'' and ''Decoding'' hypothesis for the regulatory mechanism involved in heparan sulfate biosynthesis (2016), Carbohydr. Res., 428, 1-7 .
[Gesteira 2018] Gesteira, T.F.; Coulson-Thomas, V.J. Structural basis of oligosaccharide processing by glycosaminoglycan sulfotransferases (2018), Glycobiology, 28, 885-897 .
[Chen 2018] Chen, H.; Ambadapadi, S.; Wakefield, D.; Bartee, M.; Yaron, J.R.; Zhang, L.; Archer-Hartmann, S.A.; Azadi, P.; Burgin, M.; Borges, C.; Zheng, D.; Ergle, K.; Muppala, V.; Morshed, S.; Rand, K.; Clapp, W.; Proudfoot, A.; Lucas, A. Selective deletion of heparan sulfotransferase enzyme, Ndst1, in donor endothelial and myeloid precursor cells significantly decreases acute allograft rejection (2018), Sci. Rep., 8, 13433 .